# PCGF6-RING1B complex

Organism: Homo sapiens
Source: CORUM
Purification: coimmunoprecipitation; chromatography technology
Reference: PMID 26151332

Subunits (2):
- PCGF6 (polycomb group ring finger 6): Polycomb group RING finger protein 6
- RNF2 (ring finger protein 2): E3 ubiquitin-protein ligase RING2

Synonyms: PCGF6-RNF2 complex
Functions: protein ubiquitination
